Biosynthesis of DNA-Alkylating Antitumor Natural Products
Biosynthesis of DNA-Alkylating Antitumor Natural Products. Qiu-Yue Nie, et al. Molecules. 2022 Oct;27(19):6387. PMC9570651, F9

Proposed biosynthetic pathway of trioxacarcin A and LL-D49194α1. CLF, chain length factor.
